EC 4.2.1.74: long-chain-enoyl-CoA hydratase (BRENDA)
Reaction: a long-chain (3S)-3-hydroxyacyl-CoA = a long-chain trans-2-enoyl-CoA + H2O
Class: Lyases > Carbon-oxygen lyases > Hydro-lyases
Synonyms: hydratase, long-chain enoyl coenzyme A, D-3-hydroxyacyl-CoA dehydratase, 2-enoyl-CoA hydratase 2, ECH2, enoyl-CoA hydratase, long chain enoyl coenzyme A hydratase
KEGG pathways: Biosynthesis of secondary metabolites; Fatty acid degradation; Fatty acid elongation; alpha-Linolenic acid metabolism
MetaCyc pathways: (8E,10E)-dodeca-8,10-dienol biosynthesis; 4-oxopentanoate degradation; Spodoptera littoralis pheromone biosynthesis; fatty acid beta-oxidation I (generic); fatty acid beta-oxidation II (plant peroxisome); fatty acid beta-oxidation IV (unsaturated, even number); fatty acid beta-oxidation VI (mammalian peroxisome); fatty acid beta-oxidation VII (yeast peroxisome); fatty acid salvage; methyl ketone biosynthesis (engineered); oleate beta-oxidation; polyhydroxydecanoate biosynthesis; pyruvate fermentation to hexanol (engineered)
BRENDA pathways: lipid metabolism

Fong, J.C.; Schulz, H. Purification and properties of pig heart crotonase and the presence of short chain and long chain enoyl coenzyme A hydratases in pig and guinea pig tissues (1977), J. Biol. Chem., 252, 542-547.
Organisms: Cavia porcellus, Sus scrofa
Inhibitors (-): long chain enoyl-CoA hydratase of pig heart is not inhibited by acetoacetyl-CoA [Cavia porcellus, Sus scrofa]
Localisation: mitochondrion [Cavia porcellus]
Source tissue: heart [Cavia porcellus, Sus scrofa]; liver [Cavia porcellus, Sus scrofa]
Names used: long chain enoyl coenzyme A hydratase [Cavia porcellus, Sus scrofa]

Fong, J.C.; Schulz, H. Short-chain and long-chain enoyl-CoA hydratases from pig heart muscle (1981), Methods Enzymol., 71, 390-398.
Organisms: Sus scrofa
Substrates and products: no activity with crotonyl-CoA; trans-2-decenoyl-CoA + H2O -> (3S)-3-hydroxydecanoyl-CoA (74% of the activity with trans-2-octenoyl-CoA); trans-2-dodecenoyl-CoA + H2O -> (3S)-3-hydroxydodecanoyl-CoA (42% of the activity with trans-2-octenoyl-CoA); trans-2-hexenoyl-CoA + H2O -> (3S)-3-hydroxyhexanoyl-CoA (78% of the activity with trans-2-octenoyl-CoA); trans-2-octenoyl-CoA + H2O -> (3S)-3-hydroxyoctanoyl-CoA (best substrate); trans-2-tetradecenoyl-CoA + H2O -> (3S)-3-hydroxytetradecanoyl-CoA (34% of the activity with trans-2-octenoyl-CoA)
Inhibitors (-): no inhibition by acetoacetyl-CoA; N-Methylmaleimide; p-chloromercuribenzoate
KM: 0.024 mM for trans-2-decenoyl-CoA; 0.024 mM for trans-2-dodecenoyl-CoA; 0.024 mM for trans-2-octenoyl-CoA; 0.024 mM for trans-2-tetradecenoyl-CoA; 0.045 mM for trans-2-hexenoyl-CoA
Source tissue: heart
pH optimum: 8.5
Storage: -20°C, purified enzyme is stable for several months

Luo, M.J.; He, X.Y.; Sprecher, H.; Schulz, H. Purification and characterization of the trifunctional beta-oxidation complex from pig heart mitochondria (1993), Arch. Biochem. Biophys., 304, 266-271.
Organisms: Sus scrofa
Substrates and products: activity of the trifunctional enzyme complex with C4 substrates is less than 2% of the long-chain activities. The trifunctional beta-oxidation complex contains long-chain specific activities of enoyl-CoA hydratase, L-3-hydroxyacyl-CoA dehydrogenase, and 3-ketoacyl-CoA thiolase; trans-2-decenoyl-CoA + H2O -> (3S)-3-hydroxydecanoyl-CoA (86% of the activity with trans-2-tetradecenoyl-CoA); trans-2-hexadecenoyl-CoA + H2O -> (3S)-3-hydroxyhexadecanoyl-CoA (50% of the activity with trans-2-tetradecenoyl-CoA); trans-2-hexenoyl-CoA + H2O -> (3S)-3-hydroxyhexanoyl-CoA (57% of the activity with trans-2-tetradecenoyl-CoA); trans-2-octenoyl-CoA + H2O -> (3S)-3-hydroxyoctanoyl-CoA (71% of the activity with trans-2-tetradecenoyl-CoA); trans-2-tetradecenoyl-CoA + H2O -> (3S)-3-hydroxytetradecanoyl-CoA (best substrate)
Localisation: mitochondrion (inner membrane)
Source tissue: heart
Subunits: x * 81000 + x * 45000, SDS-PAGE
Molecular weight: 45000 Da (x * 81000 + x * 45000, SDS-PAGE); 81000 Da (x * 81000 + x * 45000, SDS-PAGE)
Names used: enoyl-CoA hydratase (a component enzyme of the trifunctional beta-oxidation complex, which is associated with the inner membrane of the mitochondria, contains long-chain specific activities of enoyl-CoA hydratase, L-3-hydroxyacyl-CoA dehydrogenase, and 3-ketoacyl-CoA thiolase)

Wu, L.; Liu, X.; Li, D. Oct-2-yn-4-enoyl-CoA as a multifunctional enzyme inhibitor in fatty acid oxidation (2008), Org. Lett., 10, 2235-2238.
Organisms: Rattus norvegicus
Natural substrates and products: enoyl-CoA + H2O -> ?
Substrates and products: enoyl-CoA + H2O -> ? (inhibitory effects of acetylenic acids on fatty acid oxidation)
Inhibitors (-): oct-2-yn-4-enoyl-CoA (irreversible inhibitor of 2-enoyl-CoA hydratase 2 (ECH2), covalent modification shown by peptide mass spectrometry, hydratase reaction of 2-enoyl-CoA hydratase 2 requires two protic residues, suggesting that the reaction follows a process of acid-base catalysis, only a weak reversible inhibitor of 2-enoyl-CoA hydratase 1 (ECH1), inhibitor concentrations up to 25 microM, inactivates also the beta-subunit of the mitochondrial trifunctional enzyme (MTP) and medium-chain acyl-CoA dehydrogenase (MCAD))
Ki: 0.025 mM for 2-enoyl-CoA hydratase 2 (irreversible inhibition, covalent modification shown by peptide mass spectrometry, catalytic residue Glu47 covalently labelled by the inhibitor)
Specific activity: cloning and purification of truncated rat 2-enoyl-CoA hydratase 2 (ECH2), effect of oct-2-yn-4-enoyl-CoA on the catalytic activity of 2-enoyl-CoA hydratase 2, characterization of oct-2-yn-4-enoyl-CoA as a multifunctional enzyme inhibitor in fatty acid oxidation, inactivates long-chain fatty acid metabolism in both mitochondria and peroxisomes, corresponding oct-2-yn-4-enoic acid or its esters useful for in vivo studies for lead compound discovery
Localisation: mitochondrion; peroxisome
Temperature optimum: 25 °C (inhibition assay at)
Cloning: expression in Escherichia coli
Purification: gel filtration
Names used: 2-enoyl-CoA hydratase 2; ECH2

Schulz, H. Long chain enoyl coenzyme A hydratase from pig heart (1974), J. Biol. Chem., 249, 2704-2709.
Organisms: Sus scrofa
Substrates and products: activity with crotonyl-CoA is 1% of the activity with trans-decenoyl-CoA; trans-2-decenoyl-CoA + H2O -> (3S)-3-hydroxydecanoyl-CoA (Vmax is 74% of Vmax for trans-octenoyl-CoA); trans-2-dodecenoyl-CoA + H2O -> (3S)-3-hydroxydodecanoyl-CoA (Vmax is 42% of Vmax for trans-octenoyl-CoA); trans-2-hexenoyl-CoA + H2O -> (3S)-3-hydroxyhexanoyl-CoA (Vmax is 78% of Vmax for trans-octenoyl-CoA); trans-2-octenoyl-CoA + H2O -> (3S)-3-hydroxyoctanoyl-CoA (best substrate); trans-2-tetradecenoyl-CoA + H2O -> (3S)-3-hydroxytetradecanoyl-CoA (Vmax is 34% of Vmax for trans-octenoyl-CoA)
Inhibitors (-): iodoacetamide (5 mM, 16% inhibition); N-Methylmaleimide (1 mM, 69% inhibition, substrate: trans-octenoyl-CoA); p-chloromercuribenzoate (1 mM, complete inhibition)
KM: 0.024 mM for trans-2-decenoyl-CoA (25°C); 0.024 mM for trans-2-dodecenoyl-CoA (25°C); 0.024 mM for trans-2-octenoyl-CoA (25°C); 0.024 mM for trans-2-tetradecenoyl-CoA (25°C); 0.045 mM for trans-2-hexenoyl-CoA (25°C)
Localisation: mitochondrion
Source tissue: heart
pH optimum: 8.5
pH range: 7-9 (pH 7: about 50% of maximal activity, pH 9: 80% of maximal activity)
Storage: - 20°C, stable for several months
Purification: partial
Names used: long chain enoyl coenzyme A hydratase